# OGT
Organism: Homo sapiens

Complexes listed under this subunit:
OGT, LMNB2 [PDB; PDB:5bnw]
OGT x2, OGA x2 [PDB; PDB:7yeh]
OGT x4, KRT7 x4 [PDB; PDB:4xif]
OGT x4, SMG9 x4 [PDB; PDB:8fe7]
OGT x4, ZNF831 x4 [PDB; PDB:8fuf]
OGT x4, TAB1 x4 [PDB; PDB:4ay6, PDB:4ay5]
OGT-TRAK1-TRAK2 complex: OGT, TRAK2, TRAK1 [CFinder, CORUM, Compleat; PMID 12435728]
OGT x2 [PDB; PDB:7yea, PDB:4gz5, PDB:4gz6, PDB:3pe3, PDB:8fe6, PDB:7ntf, PDB:1w3b, PDB:8cm9]